Possible Homo sapiens genes, matched automatically to the figure's text: FZD4, NMUR1, LPAR3, LGR6, MRGPRX3, MRGPRX4, GPR151, OXER1, GPRC6A, MRGPRX1, VN1R17P, GPR166P, GRM1, GRM2, GRM3, GRM4, GRM5, GRM6, GRM7, GRM8, CASR, GABBR1, GABBR2, GPR156, GPR158, GPR179, GPRC5A, GPRC5B, GPRC5C, GPRC5D, PIK3CA, PIK3CB, PIK3CD, PIK3CG, PIK3R3, PIK3R4, PIK3R5, PIK3R6, PIK3R1, PIK3R2, PDK1, PDPK1, MAPKAP1, MTOR, RICTOR, MLST8, AKT1, AKT2, AKT3, PTK2B, GSK3A, GSK3B, GNAS, GNAL

Caption: The effect of LDS on the PI3K/AKT/GSK3β signaling pathway
Paper: Advances in the application of traditional Chinese medicine during the COVID-19 recovery period: A review. Weixin Zhang, et al. Medicine (Baltimore). 2024 Apr 05;103(14). PMC10994423, F2
Pathway figure: Advances in the application of traditional Chinese medicine during the COVID-19 recovery period: A review
